Organism: Schizosaccharomyces pombe
Source: Gene Ontology annotations (PomBase)

Repressed targets (3):
- cdc2 (SPBC11B10.09), cyclin-dependent protein kinase Cdk1/Cdc2: target of cyclin-dependent protein serine/threonine kinase inhibitor activity, direct assay, PMID 8121488; target of cyclin-dependent protein serine/threonine kinase inhibitor activity, experiment, during or as part of mitotic G1 phase, negative regulation of mitotic cell cycle, PMID 8521500; target of cyclin-dependent protein serine/threonine kinase inhibitor activity, experiment, during or as part of mitotic interphase, negative regulation of G1/S transition of mitotic cell cycle, PMID 8521500; target of cyclin-dependent protein serine/threonine kinase inhibitor activity, direct assay, PMID 9430640; target of cyclin-dependent protein serine/threonine kinase inhibitor activity, direct assay, PMID 9552380
- cdc13 (SPBC582.03), G2/M B-type cyclin Cdc13: target of cyclin-dependent protein serine/threonine kinase inhibitor activity, experiment, during or as part of mitotic G1 phase, negative regulation of mitotic cell cycle, PMID 8521500; target of cyclin-dependent protein serine/threonine kinase inhibitor activity, direct assay, during or as part of mitotic G1 phase, negative regulation of G1/S transition of mitotic cell cycle, PMID 8598285; target of cyclin-dependent protein serine/threonine kinase inhibitor activity, direct assay, during or as part of mitotic G1 phase, regulation of protein stability, negative regulation of mitotic cell cycle, PMID 9303310; target of cyclin-dependent protein serine/threonine kinase inhibitor activity, direct assay, PMID 9430640; target of cyclin-dependent protein serine/threonine kinase inhibitor activity, direct assay, PMID 9552380
- cig2 (SPAPB2B4.03), G1/S-specific B-type cyclin Cig2: target of cyclin-dependent protein serine/threonine kinase inhibitor activity, experiment, during or as part of mitotic interphase, negative regulation of G1/S transition of mitotic cell cycle, PMID 8521500; target of cyclin-dependent protein serine/threonine kinase inhibitor activity, direct assay, PMID 9430640; target of cyclin-dependent protein serine/threonine kinase inhibitor activity, direct assay, PMID 9552380

Protein: rum1
Regulator gene: SPBC32F12.09, CDK inhibitor Rum1
